Glycan: (GlcN)1 (Man)3 (EtN)2 (P)2 (protein)1 (Ino-P)1
KEGG glycan G13046

[Properties]
  Composition: (GlcN)1 (Man)3 (EtN)2 (P)2 (protein)1 (Ino-P)1

[Pathways]
  Glycosylphosphatidylinositol (GPI)-anchor biosynthesis (map00563)
  Metabolic pathways (map01100)

[Cross-references]
  GlyTouCan: G48973LI
  JCGGDB: JCGG-STR016160
